TGFB as a gatekeeper of BMP action in the developing growth plate
TGFβ as a gatekeeper of BMP action in the developing growth plate. Weiguang Wang, et al. Bone. ;137:115439-115439. PMC7891678, F1

Crosstalk between TGFβ and BMP signaling. TGFB ligands bind and activate the type II TGF-B receptor and the type I receptor TGFβRI (ALK5), triggering canonical and noncanonical pathways. In the canonical pathway, transcription factors Smad2 and Smad3 are phosphorylated and associate with Smad4. This complex enters the nucleus and regulates gene expression. BMP ligands activate Smadsi, 5 and 8, which regulate a distinct set of genes. BMP ligands bind to type I BMP receptors ACVRLi (ALKi), ACVRi (ALK2), BMPRiA (ALK3), and BMPRiB (ALK6). BMPs 9/i0 are the only ligands that activate ALKi. However, the BMP type II receptors ACTRIIA and aCtRIIB can associate with either TGFβRI or with type I BMP receptors ALKi/2/3/6 to transduce either a TGFB or a BMP pathway. In addition, TGFβRI can complex with ALKi. The competition for ACTRIIA/B and binding of TGFβRI/ALKi creates a negative crosstalk between TGFβ and BMP signaling at the receptor level. Moreover, TGFβ signaling can inhitit BMP signaling by increasing Smad6, Smad7 and Noggin expression. Smad6 and Smad7 inhibit the phosphorylation and activation of Smadi/5/8. Noggin is a BMP antagonist that blocks the binding of BMPs(2,4–7) and GDFs(5–7) to receptors, but it can not antagonize BMP9 and BMP10.

Candidate Homo sapiens genes, from OCR of the figure and alias matching: TGFBR1, SMAD2, SMAD4, SMAD6, SMAD7, ACVRL1, SMAD5, SMAD1
Candidate Mus musculus genes, from OCR of the figure and alias matching: Tgfbr2, Tgfbr1, Smad2, Smad4, Smad6, Smad7, Acvrl1, Bmp10, Bmp2, Gdf7, Gdf5, Gdf6, Smad5, Smad1
